# Steryl-sulfatase  (Steryl-sulfatase, STS, UniProt P08842)

Organism: Homo sapiens
Cofactors: Calcium
EC: 3.1.6.2

## Function
Conversion of sulfated steroid precursors to estrogens during pregnancy.

## Reactions catalysed
Dehydroepiandrosterone sulfate + Water => Dehydroepiandrosterone + Sulfate